Protein: Cd79b (CD79B antigen)
Species: Mus musculus
Database: PhosphoSitePlus regulatory sites
Protein type: Membrane protein, integral; Receptor, misc.
UniProt: P15530

Modified sites with a known effect (2):
- Y195 phosphorylation: GMEEDHTyEGLNIDQ | domain ITAM | function: phosphorylation | PMID 9531288
- Y206 phosphorylation: NIDQTATyEDIVTLR | domain ITAM | function: phosphorylation | PMID 9531288
